Caption: The Ras/Raf/MEK/ERK pathway.Binding of growth factors (GF) to receptor tyrosine kinases (RTK) leads to recruitment of adaptor proteins and guanine exchange factors (GEF). GEFs promote the active form of Ras (RasGTP). Ras signals to different pathways, one being the Raf/MEK/ERK pathway. Ras activates Raf, which may have several downstream effectors. Raf phosphorylates MEK followed by ERK phosphorylated by MEK. ERK has cytoplasmic substrates and also translocates to the nucleus to activate a variety of transcriptional programmes through several transcription factors (TFs). The signalling cascade is negatively regulated by Sprouty proteins (SPRY) and dual-specificity phosphatases (DUSP). Proteins in red have been found genetically altered in human cancers resulting in hyperactivation of the MAPK pathway.
Paper: Modelling oncogenic Ras/Raf signalling in the mouse. Florian Karreth, et al. Curr Opin Genet Dev. ;19(1):4-11. PMC3389704, F1
Pathway figure: Ras/Raf/MEK/ERK pathway.Binding of growth factors (GF) to receptor tyrosine kinases (RTK) leads to recruitment of adaptor proteins and guanine exchange factors (GEF)
